A KEGG ortholog group

Diseases:
  Mitochondrial complex I deficiency (H00473)
  Disorders of mitochondrial fatty-acid oxidation (H00525)
  Acyl-CoA dehydrogenase 9 deficiency (H02085)

Functional classification:
  KEGG Orthology (KO) > Brite Hierarchies > Protein families: genetic information processing > Mitochondrial biogenesis
  Mitochondrial biogenesis > Mitochondrial quality control factors > Mitochondrial respiratory chain complex assembly factors > Complex-I assembly factors

Name of this ortholog: acyl-CoA dehydrogenase family member 9
KEGG ortholog K15980
Symbol: ACAD9
EC: 1.3.99.-

Genes in model organisms:
  Homo sapiens (human): ACAD9
  Mus musculus (house mouse): Acad9
  Rattus norvegicus (rat): Acad9
  Danio rerio (zebrafish): acad9

References:
  Zhang J et al. Cloning and functional characterization of ACAD-9, a novel member of human acyl-CoA dehydrogenase family. Biochem Biophys Res Commun 297:1033-42 (2002) doi:10.1016/S0006-291X(02)02336-7
